Terpenoid biosynthesis in Nicotiana suaveolens (Australian tobacco)

Class: Secondary metabolite biosynthesis

Member: 1,8-cineol synthase, chloroplastic, gene CIN, UniProt A5Y5L5, EC 4.2.3.108, 4.2.3.106, 4.2.3.-, 4.2.3.111, 4.2.3.15
  (2E)-geranyl diphosphate + H2O => 1,8-cineole + diphosphate [RHEA:32543] PMID:17611797
  (2E)-geranyl diphosphate => limonene + diphosphate [RHEA:68640] PMID:17611797
  (2E)-geranyl diphosphate => sabinene + diphosphate [RHEA:68636] PMID:17611797
  (2E)-geranyl diphosphate => (E)-beta-ocimene + diphosphate [RHEA:32691] PMID:17611797
  (2E)-geranyl diphosphate => beta-myrcene + diphosphate [RHEA:16965] PMID:17611797
  (2E)-geranyl diphosphate => alpha-pinene + diphosphate [RHEA:25662] PMID:17611797
  (2E)-geranyl diphosphate + H2O => (S)-alpha-terpineol + diphosphate [RHEA:32551] PMID:17611797
  Cofactors: Mg(2+), Mn(2+)
  Location: Plastid, chloroplast
  Function: Monoterpene synthase involved in the biosynthesis of monoterpene natural products of the 'cineole cassette', volatile compounds present in floral scent (PubMed:17611797). Catalyzes the conversion of (2E)-geranyl diphosphate (GPP) into 1,8-cineole and, as minor products, limonene, sabinene, (E)-beta-ocimene, beta-myrcene, alpha-pinene and alpha-terpineol (PubMed:17611797).
  Evidence for the pathway: experimental (PMID:17611797)
